KBTBD7 (kelch repeat and BTB (POZ) domain containing 7)
Signalling relations curated in SPIKE. Organism: Homo sapiens.

- Interacts with: CEP126 (Y2H) [PMID 17145710]; LRIF1 (Y2H) [PMID 15383276]; BARD1 (IP) [PMID 15383276, 16713569]; BLMH (IP) [PMID 16189514]; C14orf139 (IP) [PMID 16169070]; GABARAPL1 [PMID 20562859]; MAP1LC3B (IP) [PMID 16169070]